Type: synthetic organic

Targets:
- cyclin G associated kinase [GAK] (inhibitor, inhibition; pIC50 6.9; human)
- mitogen-activated protein kinase 11 [MAPK11] (inhibitor, inhibition; pKi 7.0; human; PMID 9653550)
- mitogen-activated protein kinase 14 [MAPK14] (inhibitor, inhibition; pKi 8.0; human; PMID 9653550)

Ligand: SB203580